Reaction catalysed:
- DIMBOA beta-D-glucoside + H2O = DIMBOA + D-glucose
- DIBOA beta-D-glucoside + H2O = DIBOA + D-glucose
Rhea reactions: DIMBOA beta-D-glucoside + H2O = DIMBOA + D-glucose (RHEA:33975); DIBOA beta-D-glucoside + H2O = DIBOA + D-glucose (RHEA:33979)

Swiss-Prot proteins (7 in 3 organisms):
- Secale cereale (Rye): Q9FYS3
- Triticum aestivum (Wheat): GLU1A (Q1XIR9), GLU1B (Q1XH05), GLU1C (Q1XH04), GLU1D (D5MTF8)
- Zea mays (Maize): GLU1 (P49235), GLU2 (Q41761)

This is EC 3.2.1.182, 4-hydroxy-7-methoxy-3-oxo-3,4-dihydro-2H-1,4-benzoxazin-2-yl glucoside beta-D-glucosidase.
Other names: DIMBOAGlc hydrolase; DIMBOA glucosidase
Class: Hydrolases (EC 3.-.-.-) > Glycosylases (EC 3.2.-.-) > Glycosidases, i.e. enzymes hydrolyzing O- and S-glycosyl compounds (EC 3.2.1.-)
Comments:
- The enzyme from Triticum aestivum (wheat) has a higher affinity for DIMBOA glucoside than DIBOA glucoside.
- With Secale cereale (rye) the preference is reversed.
